Relations of Homo sapiens SRC in INOH, through Pathway Commons
These relations were computed from reaction records, so a cited paper may support only one of the underlying steps. Where INOH names a whole class, such as kinases, every member is listed, tested or not.

SRC changes the state of AKT1 [PMID 1374684, 1381348, 1652056, 2466336, 2833705, 7543144 and 192 more]; AKT2 [PMID 1374684, 1381348, 1652056, 2466336, 2833705, 7543144 and 152 more]; AKT3 [PMID 1374684, 1381348, 1652056, 2466336, 2833705, 7543144 and 147 more].
SRC controls phosphorylation of AKT1 [PMID 9094314, 9637919, 10376602, 11029403, 11044445, 11425855 and 9 more]; AKT2 [PMID 15996891, 16303314]; AKT3 [PMID 15996891, 16303314].
SRC has its phosphorylation controlled by PRKACA [PMID 11804588, 12221082, 12606547, 15546918, 17192257, 18088087 and 23 more]; PRKACB [PMID 11804588]; PRKACG [PMID 11804588].